CERS5
Organism: Homo sapiens
Identifier: Q8N5B7
Protein name: Ceramide synthase 5

Regulation collected from pathway and interaction resources:
1. CSNK2A1 (Casein kinase II subunit alpha) activates CERS5 [PhosphoSite, SIGNOR; PMID 26887952]
2. Phosphorylation at Ser350 by CSNK2A1 [PhosphoSite, SIGNOR; PMID 26887952]
3. Phosphorylation at Ser354 by CSNK2A1 [PhosphoSite, SIGNOR; PMID 26887952]
4. Phosphorylation at Ser355 by CSNK2A1 [PhosphoSite, SIGNOR; PMID 26887952]
5. Phosphorylation at Ser356 by CSNK2A1 [PhosphoSite, SIGNOR; PMID 26887952]

Intercellular roles and location: intracellular, receptor, transmembrane